Ortholog: N-methylcarbamate hydrolase
KEGG ortholog K25604
EC: 3.5.1.137
